L-arginine biosynthesis in Paenarthrobacter aurescens (strain TC1)

Class: Amino-acid biosynthesis

Sub-pathway: N(2)-acetyl-L-ornithine from L-glutamate
Step 2 of 4: Acetylglutamate kinase, gene argB (AAur_1633), UniProt A1R587, EC 2.7.2.8
  N-acetyl-L-glutamate + ATP = N-acetyl-L-glutamyl 5-phosphate + ADP [RHEA:14629]
  Location: Cytoplasm
  Function: Catalyzes the ATP-dependent phosphorylation of N-acetyl-L-glutamate.
  Evidence for the pathway: by sequence model
Step 3 of 4: N-acetyl-gamma-glutamyl-phosphate reductase, gene argC (AAur_1631), UniProt A1R585, EC 1.2.1.38
  N-acetyl-L-glutamate 5-semialdehyde + phosphate + NADP(+) = N-acetyl-L-glutamyl 5-phosphate + NADPH + H(+) [RHEA:21588]
  Location: Cytoplasm
  Evidence for the pathway: by sequence model

Sub-pathway: carbamoyl phosphate from bicarbonate
Step 1 of 1: Carbamoyl phosphate synthase large chain, gene carB (AAur_2265), UniProt A1R6Z3, EC 6.3.4.16, 6.3.5.5
  hydrogencarbonate + L-glutamine + 2 ATP + H2O = carbamoyl phosphate + L-glutamate + 2 ADP + phosphate + 2 H(+) [RHEA:18633]
  hydrogencarbonate + NH4(+) + 2 ATP = carbamoyl phosphate + 2 ADP + phosphate + 2 H(+) [RHEA:18029]
  Cofactors: Mg(2+), Mn(2+)
  Function: Large subunit of the glutamine-dependent carbamoyl phosphate synthetase (CPSase). CPSase catalyzes the formation of carbamoyl phosphate from the ammonia moiety of glutamine, carbonate, and phosphate donated by ATP, constituting the first step of 2 biosynthetic pathways, one leading to arginine and/or urea and the other to pyrimidine nucleotides. The large subunit (synthetase) binds the substrates ammonia (free or transferred from glutamine from the small subunit), hydrogencarbonate and ATP and carries out an ATP-coupled ligase reaction, activating hydrogencarbonate by forming carboxy phosphate which reacts with ammonia to form carbamoyl phosphate.
  Evidence for the pathway: by sequence model

Sub-pathway: L-arginine from L-ornithine and carbamoyl phosphate
Step 2 of 3: Argininosuccinate synthase, gene argG (AAur_1637), UniProt A1R591, EC 6.3.4.5
  L-citrulline + L-aspartate + ATP = 2-(N(omega)-L-arginino)succinate + AMP + diphosphate + H(+) [RHEA:10932]
  Location: Cytoplasm
  Evidence for the pathway: by sequence model
